Pathway: serotonin biosynthesis
Organism: Rattus norvegicus (Rat)

Class: Aromatic compound metabolism

Sub-pathway: serotonin from L-tryptophan
Step 1 of 2: Tryptophan 5-hydroxylase 1, gene Tph1, UniProt P09810, EC 1.14.16.4
  (6R)-L-erythro-5,6,7,8-tetrahydrobiopterin + L-tryptophan + O2 = 5-hydroxy-L-tryptophan + (4aS,6R)-4a-hydroxy-L-erythro-5,6,7,8-tetrahydrobiopterin [RHEA:16709] PMID:12354109
  Cofactors: Fe(2+)
  Evidence for the pathway: experimental (PMID:12354109)
Step 1 of 2: Tryptophan 5-hydroxylase 2, gene Tph2, UniProt Q8CGU9, EC 1.14.16.4
  (6R)-L-erythro-5,6,7,8-tetrahydrobiopterin + L-tryptophan + O2 = 5-hydroxy-L-tryptophan + (4aS,6R)-4a-hydroxy-L-erythro-5,6,7,8-tetrahydrobiopterin [RHEA:16709]
  Cofactors: Fe(2+)
